Class: enzyme

Ligands:
1. KN-93 (inhibitor, inhibition; pIC50 5.1; rat; PMID 11806708)
2. KN-93 (inhibitor, inhibition; pIC50 5.8-6.4; mouse; PMID 21292482, 1662507)

Target: calcium/calmodulin-dependent protein kinase II alpha subunit
Family: CAMK2 family
Genes: human CAMK2A; mouse Camk2a; rat Camk2a